Organism: Pseudomonas paraeruginosa PA7
EC: 2.5.1.6
Copies in the complex: 4

## Function
Catalyzes the formation of S-adenosylmethionine (AdoMet) from methionine and ATP. The overall synthetic reaction is composed of two sequential steps, AdoMet formation and the subsequent tripolyphosphate hydrolysis which occurs prior to release of AdoMet from the enzyme.

## Reactions catalysed
L-Methionine + Water + Adenosine triphosphate => Phosphate + Pyrophosphate + S-Adenosylmethionine

Enzyme or complex: methionine adenosyltransferase (S-adenosylmethionine synthase, metK, UniProt A6UZ09)